Organism: multiple species (generic pathway)

Steps (the source gives no order; links and order are inferred where one step's product is used by another):

1. Heterodimer association
Reaction: Wnt + Frizzled [cytoplasm] → Complex (Wnt/Frizzled) {active} [cytoplasm]
Where:
  Wnt: family of Homo sapiens WNT9B, WNT8A, WNT5B, WNT3, FSTL1, WNT9A, WNT1, WNT4, WNT11, WNT5A, WNT8B, WNT6, WNT10B, WNT7B, WNT3A, WNT10A, WNT16, WNT2, WNT7A, WNT2B; Anopheles gambiae AGAP009734; Bos taurus WNT3, WNT6, WNT11, WNT1, WNT10A, WNT5A, WNT7A, WNT8B, WNT8A, WNT9B, WNT2B, WNT16, WNT2; Branchiostoma floridae LOC118405857, LOC118415326, LOC118427476, LOC118411526, LOC118430603, LOC118405399; Caenorhabditis briggsae A0AAE9DP12, A0AAE9ABW3, A0AAE9EQL0; Caenorhabditis elegans mom-2, cwn-2, cwn-1, egl-20, lin-44; Canis lupus familiaris WNT7A, WNT10A, WNT5A, WNT11, WNT6, WNT8B; Ciona intestinalis wnt5; Danio rerio wnt3, wnt10b, wnt8a, wnt7aa, wnt2, wnt3a, wnt1, wnt7bb, wnt10a, wnt5b, wnt11, wnt8b, wnt4; Drosophila melanogaster wntD, wg, Wnt2, Wnt4, Wnt5; Gallus gallus WNT8C, WNT3A, WNT7A, WNT2B, WNT5A, WNT4, WNT7B, WNT11, Wnt10a; Macaca mulatta WNT2, WNT10B, WNT8B, WNT1, WNT7A, WNT8A, WNT5B, WNT7B, WNT9B, WNT2B, WNT3, WNT16; Monodelphis domestica F6SXE3, WNT2, WNT5A, F6WHM2, WNT2B; Mus musculus Wnt10a, Wnt7a, Wnt2, Wnt8a, Wnt1, Wnt6, Wnt10b, Wnt4, Wnt3, Wnt5b, Wnt16, Wnt7b, Wnt8b, Wnt11, Wnt2b, Wnt9a, Wnt3a, Wnt9b, Wnt5a; Ornithorhynchus anatinus WNT8B, WNT2; Pan troglodytes WNT5B, WNT3, WNT10B, WNT2B, WNT3A, WNT10A, WNT9A, WNT8A, WNT11, WNT2, WNT8B, WNT16, WNT1; Rattus norvegicus Wnt8a, Wnt7a, Wnt8b, Wnt5a, Wnt2b, Wnt16, Wnt10a, Wnt5b, Wnt6, Wnt9a, Wnt3, Wnt10b, Wnt1, Wnt7b, Wnt11, Wnt4, Wnt9b; Xenopus tropicalis wnt1, wnt11, wnt3
  Frizzled: family of Homo sapiens FZD1, FZD8, FZD10, FZD2, FZD6, FZD3, FZD5, FZD4, FZD9, FZD7; Anopheles gambiae AGAP010442; Bos taurus FZD10, FZD3, FZD5, FZD7, FZD1, FZD6, FZD4, FZD2; Caenorhabditis briggsae A0AAE9E1X9; Caenorhabditis elegans lin-17, mom-5; Canis lupus familiaris FZD6, FZD5, FZD9, FZD3, FZD4; Danio rerio fzd2, fzd8a, fzd7a, fzd5, fzd7b, fzd9b, fzd10, fzd8b; Drosophila melanogaster fz, fz3, fz4, fz2; Gallus gallus FZD7, FZD1, FZD10, FZD4; Macaca mulatta FZD6, FZD3, FZD4, FZD10; Monodelphis domestica F7E9U1, FZD3, FZD7, FZD2, FZD8; Mus musculus Fzd6, Fzd10, Fzd5, Fzd1, Fzd3, Fzd8, Fzd7, Fzd4, Fzd2, Fzd9; Ornithorhynchus anatinus FZD2, FZD4; Pan troglodytes FZD5, FZD6, FZD8, FZD10, FZD4, FZD3, FZD9, FZD7, FZD2; Rattus norvegicus Fzd7, Fzd9, Fzd4, Fzd6, Fzd8, Fzd1, Fzd5, Fzd2; Xenopus tropicalis fzd4, fzd7
  Complex (Wnt/Frizzled) {active} = complex of Frizzled, Wnt
Leads to: step 6

2. State transition
Reaction: Fer → Fer {active}
Location: cytoplasm
Catalyst: Yes
Where:
  Fer: family of Homo sapiens FER; Bos taurus FER; Canis lupus familiaris FER; Macaca mulatta FER; Mus musculus Fer; Pan troglodytes FER; Rattus norvegicus Fer
  Yes: family of Homo sapiens LYN, YES1; Bos taurus LYN; Canis lupus familiaris YES1; Gallus gallus YES1; Macaca mulatta YES1; Monodelphis domestica LOC100020341; Mus musculus Lyn, Yes1; Ornithorhynchus anatinus LYN; Pan troglodytes YES1, LYN; Rattus norvegicus Yes1, Lyn
Leads to: step 3

3. Dissociation
Reaction: Complex (Cadherin/betacatenin/ alphacatenin/F-actin) → Cadherin + Complex (betacatenin/alphacatenin/ F-actin)
Location: cytoplasm
Catalyst: Fer {active}
Where:
  Complex (Cadherin/betacatenin/ alphacatenin/F-actin) = complex of F-actin, Cadherin, betacatenin, alphacatenin
  F-actin: family of Homo sapiens ACTG1, ACTB, ACTA1, ACTBL2, ACTG2, ACTR2, ACTC1, ACTA2; Anopheles gambiae Act5C, 1281498; Arabidopsis thaliana ACT12, ACT2, ACT5, ACT9, ACT4, ACT7; Aspergillus nidulans FGSC A4 acnA; Bos taurus ACTA2, ACTG2, ACTA1, ACTB, ACTR2, ACTC1, ACTG1; Branchiostoma floridae LOC118411412, LOC118428935, LOC118428830, LOC118429845, LOC118430581, LOC118430578, LOC118429846, LOC118404043, LOC118429843, LOC118428931, LOC118429848, LOC118429849, LOC118429847, LOC118412592, LOC118424557; Caenorhabditis briggsae A0AAE9EZP3; Caenorhabditis elegans act-4, act-3, act-2, arx-2, act-1, act-5; Canis lupus familiaris ACTB, ACTR2; Chlamydomonas reinhardtii CHLRE_13g603700v5, CHLRE_03g176833v5; Ciona intestinalis LOC100176797, F6SCP4, LOC100185123; Cryptococcus deneoformans JEC21 CNA04650; Danio rerio actc1b, actr2b, acta1b, actc2, acta1a, actb2, actr2a, actb1, F1RCB6, acta2; Dictyostelium discoideum act3, act18, act23, act22, act1, act10; Dictyostelium purpureum DICPUDRAFT_48914, DICPUDRAFT_46519, DICPUDRAFT_90232; Drosophila melanogaster Act79B, Arp53D, Act87E, Act42A, Act88F, Act57B, Act5C; Entamoeba histolytica HM-1:IMSS EHI_107290; Eremothecium gossypii ATCC 10895 ACT1; Gallus gallus ACTA2, ACTG2, ACTC1, ACTR2, ACTA1, ACTG1L, ACTG1, ACTB; Giardia lamblia ATCC 50803 GL50803_0040817; Leishmania major ACT; Macaca mulatta ACTR2, ACTB, ACTG2, ACTG1, ACTC1; Monodelphis domestica ACTC1, LOC100016601, LOC100020439, LOC100029767, LOC130456557, ACTBL2, LOC103092677, ACTG1, F6ZPQ4, ACTG2; Monosiga brevicollis MONBRDRAFT_37852; Mus musculus Actr2, Actc1, Actbl2, Acta2, Actg2, Actg1, Actb, Acta1; Mycosarcoma maydis UMAG_11232; Nematostella vectensis NEMVEDRAFT_v1g242065, NEMVEDRAFT_v1g210933, NEMVEDRAFT_v1g234494, NEMVEDRAFT_v1g169611, NEMVEDRAFT_v1g188243; Neurospora crassa OR74A act; Ornithorhynchus anatinus ACTB, ACTG2, LOC100092493, LOC100073534; Oryza sativa Japonica Group ACT7, ACT1, ACT2, A0A0P0XZ28, Os12g0163700, ACT3, Os05g0438800, Os05g0106600; Pan troglodytes ACTB, ACTBL2, ACTC1, ACTR2, ACTA1; Parastagonospora nodorum SN15 A0A7U2I1Q5; Physcomitrium patens LOC112280574, LOC112289521, LOC112287653, LOC112289636, LOC112281251, LOC112281618; Plasmodium falciparum 3D7 ACT2, ACT1; Pristionchus pacificus WBGene00098673, WBGene00275837; Puccinia graminis f. sp. tritici CRL 75-36-700-3 PGTG_05488; Rattus norvegicus Actg2, Actbl2, Actg1, Actr2, Actc1, Acta1, Actb; Saccharomyces cerevisiae S288C ACT1; Schizosaccharomyces pombe 972h- act1; Sclerotinia sclerotiorum 1980 UF-70 SS1G_08733; Strongylocentrotus purpuratus LOC581650, LOC592912, CYIIIA, LOC581500, CYIIIB; Trichomonas vaginalis G3 TVAG_512800, TVAG_054030, TVAG_090470, A0A8U0WPZ0; Trichoplax adhaerens TRIADDRAFT_49626, TRIADDRAFT_56111, TRIADDRAFT_35956, TRIADDRAFT_63375; Trypanosoma brucei brucei TREU927 Tb09.211.0620; Xenopus tropicalis actg1, actc1, acta4, top1mt, MGC75582, acta2, actb; Yarrowia lipolytica CLIB122 ACT1
  Cadherin: family of Homo sapiens PCDHGB4, CDH4, CELSR3, PCDHGC4, PCDH11X, FAT2, PCDHB4, FAT1, PCDHGA3, PCDHB8, PCDHA3, PCDHA12, CDHR1, FAT3, PCDHGC3, CDH13, CDH15, PCDHGA8, PCDHA7, PCDHAC2, PCDHB2, PCDHB5, CDH23, CDH1, PCDHA13, PCDHB12, PCDHGA6, PCDH18, PCDH7, PCDHGB6, PCDHGA1, PCDHB15, CDH20, CDH24, PCDHGA2, PCDH20, PCDHB16, PCDHGB2, PCDHGA7, CDH9, CDH12, CDH8, CDH16, PCDHB11, PCDH12, CDH22, PCDHGB7, CELSR1, PCDHGA12, PCDH1, PCDHB1, PCDH15, CDH3, CDH19, PCDHA1, PCDHAC1, CELSR2, CDH6, CDH2, CDH10, PCDH8, CDH17, PCDHB10, PCDHB6, CDH18, PCDHA5, PCDHGB1, CDH5, CDHR2, PCDHB14, CDH7, PCDHB3, PCDH9, PCDHA8, PCDHGC5, PCDHA6, PCDHGA10, PCDHGA5, PCDH10, DCHS1, PCDHA9, PCDH11Y, PCDHB7, PCDHA4, PCDHA10, PCDHA11, PCDHGA11, PCDH19, PCDHB13, PCDHA2, CDH11; Anopheles gambiae AGAP007905, AGAP007924, AGAP009711, AGAP001591, AGAP004850, AGAP007207, AGAP004166, AGAP006256, AGAP009723; Bos taurus FAT1, CELSR3, CDH11, PCDH7, CDH4, PCDH9, CDH7, CDH23, CDH22, CDH2, DCHS1, PCDH8, PCDH19, PCDH18, PCDH20, CDH18, CDH20, CELSR2, CDHR1, CDH13, CDH6, FAT3, CDH10, PCDH10, CDH24; Caenorhabditis elegans cdh-4, hmr-1, cdh-5, fmi-1, cdh-3; Canis lupus familiaris DCHS1, PCDH20, CDH12, CDH22, CDH18, PCDH8, PCDH1, CDH10, CDH9, CDH23, CELSR2, PCDH9, PCDH18, PCDH19, CDH24, CDH11, CDH20; Danio rerio cdh1, cdh17, pcdh8.1, cdh2; Drosophila melanogaster ds, stan, shg, Cad89D, kug, Cad88C, Cad74A, ft, CadN, Cad99C; Gallus gallus CDH6, CDH7, CDH20, CDH12, CDH2, CDH10, CDH4, CDH11, CDHR1; Macaca mulatta CELSR3, PCDHB1, CDH8, CDH20, CDH16, PCDH7, FAT2, PCDH11X, CDHR1, CDH18, CDH17, CDH7, CDH4, CDH2, PCDH15, PCDH9, CDH12, CDH6, PCDH18, PCDH20, CDH19, CDH5, CDH3, CDH10, PCDH12, DCHS1, LOC698874, FAT1, CDH9, PCDH19, PCDH8, PCDH1, CDH11, CDH24, CDH23, PCDHB15; Monodelphis domestica CDH9, CDH7, CDH12, LOC100016010, CDH11, CDH8, PCDH1, F7C1R7, A0A5F8HLS9, PCDH18, PCDH9, A0A5F8H1L8, LOC100015273; Mus musculus Cdh12, Pcdha4, Pcdhb19, Cdh24, Cdh13, Celsr3, Cdh5, Cdh2, Cdh4, Cdh18, Pcdhb2, Cdh9, Cdh6, Pcdhb10, Fat3, Pcdh19, Cdh7, Pcdh7, Pcdhb13, Pcdh20, Pcdhb1, Cdh3, Pcdhb9, Pcdhb7, Pcdhb5, Pcdhb16, Cdh15, Pcdhb6, Pcdhb21, Pcdh1, Pcdhb11, Cdh20, Celsr2, Pcdhb22, Pcdh10, Pcdhb4, Cdh10, Cdh23, Dchs1, Cdh17, Pcdhb12, Pcdh12, Pcdhgc5, Celsr1, Pcdhb14, Pcdh9, Pcdhb15, Pcdhb3, Cdhr1, Pcdhb8, Cdh8, Fat1, Pcdhb17, Cdh1, Cdh11, Fat2, Pcdhb18, Pcdh18, Pcdh8; Ornithorhynchus anatinus CDH11, CDH18, CDH10, CDH12; Pan troglodytes PCDHGA7, FAT3, CDH8, CDH6, CDH24, PCDHB3, CELSR2, CDHR1, CDH3, PCDHB7, PCDHB4, PCDH9, PCDHB1, PCDHB12, CDH4, CDH1, CDH20, PCDH18, PCDHB11, PCDHA2, FAT2, PCDHB8, PCDH12, PCDHB2, CDH18, PCDHB6, PCDH10, CDH12, PCDHB16, CDH5, CDH13, CDH19, CDH7, CDH17, CDH11, DCHS1, PCDHB15, CDH9, PCDHB13, FAT1, PCDHB9, CDH10, CDH2, CDH16, CDH23, PCDH11X, PCDHB5, PCDH8, PCDHB10; Rattus norvegicus Pcdhb8, Pcdh19, Pcdh15, Cdh22, Pcdh12, Cdh17, Pcdhb22, Pcdh10, Pcdhb2, Dchs1, Cdh3, Fat3, Fat2, Cdh15, Cdh23, Pcdh18, Cdhr1, Fat1, Cdh6, Pcdh20, Pcdh8, Cdh10, Cdh5, Cdh9, Pcdhb17, Cdh1, Cdh7, Cdh18, Celsr3, Pcdhb3, Cdh11, Pcdhb20, Cdh24, Cdh2, Cdh20, Cdh13, Pcdhb1; Synechocystis sp. PCC 6803 substr. Kazusa slr2046; Xenopus tropicalis pcdh8.2
  betacatenin: family of Homo sapiens CTNNB1; Bos taurus CTNNB1; Canis lupus familiaris CTNNB1; Danio rerio ctnnb2, ctnnb1; Macaca mulatta CTNNB1; Monodelphis domestica CTNNB1; Mus musculus Ctnnb1; Ornithorhynchus anatinus CTNNB1; Pan troglodytes CTNNB1; Rattus norvegicus Ctnnb1; Strongylocentrotus purpuratus LOC576711
  Complex (betacatenin/alphacatenin/ F-actin) = complex of alphacatenin, F-actin, betacatenin
Leads to: step 11, step 4, step 20, step 13, step 21

4. Dissociation
Reaction: Complex (betacatenin/alphacatenin/ F-actin) → betacatenin + alphacatenin + F-actin
Location: cytoplasm
Leads to: step 5

5. Transport
Reaction: betacatenin → betacatenin
Location: cytoplasm
Leads to: step 9, step 7, step 10, step 16, step 12

6. State transition
Reaction: betacatenin → betacatenin
Location: cytoplasm
Catalyst: Complex (Wnt/Frizzled) {active}
Leads to: step 9, step 7, step 10, step 16, step 12

7. Transport
Reaction: betacatenin → betacatenin
Location: cytoplasm
Leads to: step 13, step 8

8. Transport
Reaction: betacatenin → betacatenin
Location: cytoplasm
Leads to: step 9, step 7, step 10, step 16, step 12

9. Transport
Reaction: betacatenin → betacatenin
Location: cytoplasm
Leads to: step 5

10. Heterodimer association
Reaction: betacatenin + P120 + Tyrosine phosphatases → Complex (betacatenin/Tyrosine phosphatases/ P120)
Location: cytoplasm
Where:
  P120: family of Homo sapiens CTNND1, CTNND2; Bos taurus CTNND1, CTNND2; Macaca mulatta CTNND2, CTNND1; Monodelphis domestica CTNND1; Mus musculus Ctnnd2, Ctnnd1; Pan troglodytes CTNND2, CTNND1; Rattus norvegicus Ctnnd1
  Tyrosine phosphatases: family of Homo sapiens PTPN1; Macaca mulatta PTPN1; Mus musculus Ptpn1; Pan troglodytes PTPN1; Rattus norvegicus Ptpn1
  Complex (betacatenin/Tyrosine phosphatases/ P120) = complex of betacatenin, P120, Tyrosine phosphatases
Leads to: step 11, step 15

11. Heterodimer association
Reaction: Cadherin + Complex (betacatenin/alphacatenin/ F-actin) → Complex (Cadherin/betacatenin/ alphacatenin/F-actin)
Location: cytoplasm
Catalyst: Complex (betacatenin/Tyrosine phosphatases/ P120)
Leads to: step 3, step 20, step 14

12. State transition
Reaction: betacatenin → betacatenin
Location: cytoplasm
Catalyst: GSK3beta
Where:
  GSK3beta: family of Homo sapiens GSK3B; Danio rerio gsk3bb, gsk3ba; Gallus gallus GSK3A; Macaca mulatta GSK3B; Monodelphis domestica GSK3B; Mus musculus Gsk3b; Rattus norvegicus Gsk3b
Leads to: step 6, step 18

13. Heterodimer association
Reaction: betacatenin + Cadherin → Complex (Cadherin/betacatenin)
Location: cytoplasm
Where:
  Complex (Cadherin/betacatenin) = complex of Cadherin, betacatenin
Leads to: step 15

14. Dissociation
Reaction: Complex (Cadherin/betacatenin/ alphacatenin/F-actin) → Complex (Cadherin/betacatenin) + Complex (alphacatenin/F-actin)
Location: cytoplasm
Catalyst: Fyn | EGFR | Src
Where:
  Complex (alphacatenin/F-actin) = complex of F-actin, alphacatenin
  Fyn: family of Homo sapiens FYN, FRK; Bos taurus FYN; Canis lupus familiaris FYN; Danio rerio fynb, fyna; Gallus gallus FYN; Macaca mulatta FYN; Monodelphis domestica A0A5F8GPV1; Mus musculus Fyn; Pan troglodytes FYN, FRK; Rattus norvegicus Fyn
  EGFR: family of Homo sapiens ERBB3, ERBB4, EGFR, ERBB2; Bos taurus ERBB3, ERBB2; Canis lupus familiaris ERBB2; Drosophila melanogaster Egfr; Gallus gallus ERBB4; Macaca mulatta ERBB4, ERBB3, EGFR; Monodelphis domestica ERBB4; Mus musculus Egfr, Erbb4, Erbb2, Erbb3; Ornithorhynchus anatinus ERBB4; Pan troglodytes ERBB4, EGFR, ERBB2; Rattus norvegicus Erbb2, Erbb3, Erbb4, Egfr
  Src: family of Homo sapiens SRC; Bos taurus SRC; Canis lupus familiaris SRC; Gallus gallus SRC; Monodelphis domestica SRC; Mus musculus Src; Pan troglodytes SRC; Rattus norvegicus Src
Leads to: step 15

15. Heterodimer association
Reaction: Complex (Cadherin/betacatenin) + Complex (alphacatenin/F-actin) → Complex (Cadherin/Cadherin/ betacatenin/alphacatenin/ F-actin) {active}
Location: cytoplasm
Catalyst: Complex (betacatenin/Tyrosine phosphatases/ P120) | Casein kinase II
Where:
  Complex (Cadherin/Cadherin/ betacatenin/alphacatenin/ F-actin) {active} = complex of betacatenin, alphacatenin, 2 Cadherin, F-actin
  Casein kinase II: family of Homo sapiens CSNK2A3, CSNK2A2, CSNK2B; Anopheles gambiae 1276254; Bos taurus CSNK2A1, CSNK2B, CSNK2A2; Caenorhabditis briggsae A0AAE9DXQ0; Caenorhabditis elegans kin-10, kin-3; Canis lupus familiaris CSNK2A1; Ciona intestinalis ck2b, ck2a; Danio rerio csnk2b, csnk2a2a, zgc:86598; Drosophila melanogaster CkIIbeta2, CkIIalpha, CkIIbeta; Gallus gallus CSNK2A1; Ixodes scapularis CkIIbeta; Macaca mulatta CSNK2A1, CSNK2A2; Monodelphis domestica CSNK2B, A0A5F8G710; Mus musculus Csnk2b, Csnk2a1, Csnk2a2; Nematostella vectensis NEMVEDRAFT_v1g245041; Ornithorhynchus anatinus CSNK2A2; Pan troglodytes CSNK2A1, CSNK2A2; Rattus norvegicus Csnk2a1, Csnk2b, Csnk2a2; Xenopus tropicalis csnk2b
Leads to: Cell Adhesion

16. Transport
Reaction: betacatenin [cytoplasm] → betacatenin [nucleus]
Leads to: step 17

17. Heterodimer association
Reaction: TCF/LEF + betacatenin → Complex (betacatenin/TCF/LEF) {active}
Location: nucleus
Where:
  TCF/LEF: family of Homo sapiens TCF7L2, TCF7L1, LEF1; Bos taurus LEF1, TCF7L1; Canis lupus familiaris LEF1; Danio rerio tcf7l1a, lef1; Gallus gallus LEF1; Macaca mulatta TCF7L1, LEF1; Monodelphis domestica LEF1, F7AIP6; Mus musculus Tcf7l2, Lef1, Tcf7l1; Pan troglodytes TCF7L1, LEF1; Rattus norvegicus Lef1; Xenopus tropicalis tcf7l1
  Complex (betacatenin/TCF/LEF) {active} = complex of betacatenin, TCF/LEF
Leads to: Wnt Targetz transcription

18. Known transition omitted
Reaction: betacatenin → betacatenin
Location: cytoplasm
Leads to: step 19

19. State transition
Reaction: betacatenin → (degraded)
Location: cytoplasm

20. Heterodimer association
Reaction: Complex (Cadherin/betacatenin/ alphacatenin/F-actin) + Cadherin → Complex (Cadherin/Cadherin/ betacatenin/alphacatenin/ F-actin) {active}
Location: cytoplasm
Leads to: Cell Adhesion

21. Heterodimer association
Reaction: P120 + Cadherin → Complex (Cadherin/P120)
Location: cytoplasm
Where:
  Complex (Cadherin/P120) = complex of P120, Cadherin
Leads to: Endocytosis

Members (150): ACTA1, ACTA2, ACTB, ACTBL2, ACTC1, ACTG1, ACTG2, ACTR2, CDH1, CDH10, CDH11, CDH12, CDH13, CDH15, CDH16, CDH17, CDH18, CDH19, CDH2, CDH20, CDH22, CDH23, CDH24, CDH3, CDH4, CDH5, CDH6, CDH7, CDH8, CDH9, CDHR1, CDHR2, CELSR1, CELSR2, CELSR3, CSNK2A2, CSNK2A3, CSNK2B, CTNNB1, CTNND1, CTNND2, DCHS1, EGFR, ERBB2, ERBB3, ERBB4, FAT1, FAT2, FAT3, FER, FRK, FSTL1, FYN, FZD1, FZD10, FZD2, FZD3, FZD4, FZD5, FZD6, FZD7, FZD8, FZD9, GSK3B, LEF1, LYN, PCDH1, PCDH10, PCDH11X, PCDH11Y, PCDH12, PCDH15, PCDH18, PCDH19, PCDH20, PCDH7, PCDH8, PCDH9, PCDHA1, PCDHA10, PCDHA11, PCDHA12, PCDHA13, PCDHA2, PCDHA3, PCDHA4, PCDHA5, PCDHA6, PCDHA7, PCDHA8, PCDHA9, PCDHAC1, PCDHAC2, PCDHB1, PCDHB10, PCDHB11, PCDHB12, PCDHB13, PCDHB14, PCDHB15, PCDHB16, PCDHB2, PCDHB3, PCDHB4, PCDHB5, PCDHB6, PCDHB7, PCDHB8, PCDHGA1, PCDHGA10, PCDHGA11, PCDHGA12, PCDHGA2, PCDHGA3, PCDHGA5, PCDHGA6, PCDHGA7, PCDHGA8, PCDHGB1, PCDHGB2, PCDHGB4, PCDHGB6, PCDHGB7, PCDHGC3, PCDHGC4, PCDHGC5, PTPN1, SRC, TCF7L1, TCF7L2, WNT1, WNT10A, WNT10B, WNT11, WNT16, WNT2, WNT2B, WNT3, WNT3A, WNT4, WNT5A, WNT5B, WNT6, WNT7A, WNT7B, WNT8A, WNT8B, WNT9A, WNT9B, YES1

Name of the pathway: Cadherin signaling pathway
PANTHER Pathway P00012

Outcomes:
- Cell Adhesion: activated by: Complex (Cadherin/Cadherin/ betacatenin/alphacatenin/ F-actin) {active}
- Endocytosis: activated by: Complex (Cadherin/P120)
- Wnt Targetz transcription: activated by: Complex (betacatenin/TCF/LEF) {active}

The cadherin gene family encode proteins that mediate calcium-ion-dependent adhesion. Three members of this family are E-cadherin, N-cadherin, and P-cadherin. Cadherin-catenin complex is the central part of this pathway. It's been shown that the pathway is involved in many biological processes, such as development, neurogenesis, cell adhesion, and inflammation. It has also been implicated to ve involved in many disease, such as cancer. In this pathway, we focus on Cadherin signaling pathway. For Wnt pathway, please see our "Wnt signaling pathway".
Medline=12841864
Medline=12925579
Medline=15001769
Medline=7502046
OMIM=114020
PMID: 12841864
PMID: 12925579
PMID: 15001769
PMID: 7502046